triphenyl phosphate
Chrysemys picta, Comparative Toxicogenomics Database, MeSH C005445

Interactions in context:
- triphenyl phosphate inhibits the reaction [[6-fluorotestosterone co-treated with Norgestrel] binds to and results in increased activity of AR protein] (PMID 33049310)
- triphenyl phosphate binds to and affects the activity of ESR1 protein (PMID 33049310)
- triphenyl phosphate binds to and results in decreased activity of THRA protein (PMID 33049310)
